Gm20696: innate immunity interactions
Curated in InnateDB. Organism: Mus musculus.

- EIF4G1 interacts with Gm20696 (physical association). pull down, PMID 15153109